Complex: Anaphase-promoting complex
Organism: Schizosaccharomyces pombe 972h-
Complex Portal accession: CPX-763
Also called: apc1-apc2-apc3-apc4-apc5-apc8-apc10-apc11-apc13-apc14-apc15-cut9-hcn1 complex; Anaphase-Promoting Complex; Anaphase Promoting Complex/Cyclosome; APC/C; APC; Cyclosome

APC, a key regulator of cell cycle progression, is a conserved E3 ubiqutin ligase which facilitates multiubiqutination of cell cycle proteins, including cyclins, so marking them for proteasomal destruction. Generally believed that APC acts as a scaffold that brings E2 enzymes and substrates into close proximity. APC activity is required for metaphase-anaphase transition, mitotic exit, G1 phase and DNA replication. Targets securin for destruction, which is necessary for chromosome segregation. APC seems to have similar function in meiosis. Co-activators, Slp1 and Srw1/Ste9, associate with APC core complex at specific stages of cell cycle, and are thought to be involved in substrate specificity. APC-Slp1 (CPX-764) is active in presence of high cyclin-cdk activity in M phase but after metaphase when cyclin-cdk activity decreases, Srw1/Ste9 is dephosphorylated, Slp1 is degraded and APC-Srw1/Ste9 (CPX-765) activated. Mfr1/Fzr1 (CPX-766) is meiotic co-activator required for sporulation. All APC co-activators, characterized by the presence of sequence elements, C-box and the IR-tail, that mediate their binding to APC, contain a C-terminal WD40 domain, predicted to fold into a propeller-like structure, believed to recognize APC substrates by interacting with specific recognition elements in substrates, D-boxes and KEN-boxes. Genetic inactivation of APC is lethal.

Properties: Contains subunits with cullin and RING-finger domains.

Gene Ontology: anaphase-promoting complex-dependent proteasomal ubiquitin-dependent protein catabolic process (GO:0031145); anaphase-promoting complex (GO:0005680)

Components:
1. hcn1 (Anaphase-promoting complex subunit hcn1, UniProt O13916)
2. apc14 (Anaphase-promoting complex subunit 14, UniProt O42659)
3. cut20 (Anaphase-promoting complex subunit 4, UniProt O42839)
4. apc10 (Anaphase-promoting complex subunit 10, UniProt O42971)
5. apc13 (Anaphase-promoting complex subunit 13, UniProt O74358)
6. cut23 (Anaphase-promoting complex subunit 8, UniProt O94556)
7. apc15 (Anaphase-promoting complex subunit 15, UniProt O94688)
8. nuc2 (Anaphase-promoting complex subunit 3, UniProt P10505)
9. cut9 (Anaphase-promoting complex subunit cut9, UniProt P41889)
10. apc2 (Anaphase-promoting complex subunit 2, UniProt Q874R3)
11. apc5 (Anaphase-promoting complex subunit 5, UniProt Q9P4W7)
12. cut4 (Anaphase-promoting complex subunit 1, UniProt Q9URV2)
13. apc11 (Anaphase-promoting complex subunit 11, UniProt Q9UT86)

EC: 6.3.2.19
Evidence: physical interaction evidence used in manual assertion (ECO:0000353); intact:EBI-1251489
References: PMID 9695848, PMID 15678131, PMID 16896351, PMID 16364911, PMID 10921876, PMID 15797379